pathway: Cofactors, Vitamins, Prosthetic Groups, Pigments

ModelSEED model template for human. Each reaction is followed by the functional roles that bring it into a model.

S-Adenosyl-L-methionine + H+ + Cobalt-precorrin 2 <=> S-Adenosyl-homocysteine + Cobalt-precorrin 3 (rxn04046; conditional)
  requires: Cobalt-precorrin-2 C20-methyltransferase (EC 2.1.1.130)
NADP + S-(Hydroxymethyl)glutathione <=> NADPH + H+ + S-Formylglutathione (rxn04938; conditional)
  requires: Glutathione-dependent formaldehyde dehydrogenase (EC 1.2.1.1) OR S-(hydroxymethyl)glutathione dehydrogenase (EC 1.1.1.284)
S-Adenosyl-L-methionine + UroporphyrinogenIII <=> S-Adenosyl-homocysteine + H+ + Precorrin 1 (rxn05005; conditional)
  requires: Uroporphyrinogen-III methyltransferase (EC 2.1.1.107)
S-Adenosyl-L-methionine + Precorrin 1 <=> S-Adenosyl-homocysteine + Precorrin 2 (rxn05006; conditional)
  requires: Uroporphyrinogen-III methyltransferase (EC 2.1.1.107)
ATP + CoA + H+ + fa1 => PPi + AMP + fa1coa (rxn05247; conditional)
  requires: Long-chain-fatty-acid--CoA ligase (EC 6.2.1.3)
ATP + CoA + H+ + fa4 => PPi + AMP + fa4coa (rxn05248; conditional)
  requires: Long-chain-fatty-acid--CoA ligase (EC 6.2.1.3)
ATP + CoA + H+ + fa3 => PPi + AMP + fa3coa (rxn05249; conditional)
  requires: Long-chain-fatty-acid--CoA ligase (EC 6.2.1.3)
ATP + CoA + H+ + fa6 => PPi + AMP + fa6coa (rxn05250; conditional)
  requires: Long-chain-fatty-acid--CoA ligase (EC 6.2.1.3)
ATP + CoA + H+ + fa12 => PPi + AMP + fa12coa (rxn05251; conditional)
  requires: Long-chain-fatty-acid--CoA ligase (EC 6.2.1.3)
ATP + CoA + H+ + fa11 => PPi + AMP + fa11coa (rxn05252; conditional)
  requires: Long-chain-fatty-acid--CoA ligase (EC 6.2.1.3)
ATP + CoA + Myristic acid => PPi + AMP + Myristoyl-CoA (rxn05736; conditional)
  requires: Long-chain-fatty-acid--CoA ligase (EC 6.2.1.3)
S-Adenosyl-L-methionine + S + Dethiobiotin => L-Methionine + H+ + BIOT + 5'-Deoxyadenosine (rxn08180; conditional)
  requires: Biotin synthase (EC 2.8.1.6)
H2O [inside] + ATP [inside] + BIOT [outside] => ADP [inside] + Phosphate [inside] + H+ [inside] + BIOT [inside] (rxn05223; conditional)
  requires: Substrate-specific component BioY of biotin ECF transporter
3 Fumarate + ProtoporphyrinogenIX <=> 3 Succinate + Protoporphyrin (rxn09180; conditional)
  requires: Protoporphyrinogen IX oxidase, oxygen-independent, HemG (EC 1.3.-.-)
ATP + CoA + H+ + octadecenoate => PPi + AMP + Octadecenoyl-CoA (rxn09448; conditional)
  requires: Long-chain-fatty-acid--CoA ligase (EC 6.2.1.3)
ATP + CoA + ocdca => PPi + AMP + strcoa (rxn09449; conditional)
  requires: Long-chain-fatty-acid--CoA ligase (EC 6.2.1.3)
ATP + CoA + H+ + hexadecenoate => PPi + AMP + Hexadecenoyl-CoA (rxn09450; conditional)
  requires: Long-chain-fatty-acid--CoA ligase (EC 6.2.1.3)
H2O + 2 ATP + 2 L-Glutamine + Hydrogenobyrinate <=> 2 ADP + PPi + 2 L-Glutamate + H+ + Hydrogenobyrinate diamide (rxn11544; conditional)
  requires: Cobyrinic acid A,C-diamide synthase
ATP + L-Glutamate + 10-Formyltetrahydrofolate => ADP + Phosphate + H+ + 10-Formyl-THF-L-glutamate (rxn01210; conditional)
  requires: Folylpolyglutamate synthase (EC 6.3.2.17) AND Dihydrofolate synthase (EC 6.3.2.12)
0.5 O2 + H+ + Precorrin 3A <=> Precorrin 3B (rxn11545; conditional)
  requires: Cobalamin biosynthesis protein CobG
H2O + NAD + Mg-Protoporphyrin IX 13-monomethyl ester <=> NADH + H+ + 13(1)-Hydroxy-Mg-protoporphyrin IX 13-monomethyl ester (rxn11940; conditional)
  requires: Mg-protoporphyrin IX monomethyl ester oxidative cyclase (anaerobic) (EC 1.14.13.81)
NAD + 13(1)-Hydroxy-Mg-protoporphyrin IX 13-monomethyl ester <=> NADH + H+ + 13(1)-Oxo-Mg-protoporphyrin IX 13-monomethyl ester (rxn11941; conditional)
  requires: Mg-protoporphyrin IX monomethyl ester oxidative cyclase (anaerobic) (EC 1.14.13.81)
H2O [inside] + ATP [inside] + Vitamin B12 [outside] => ADP [inside] + Phosphate [inside] + H+ [inside] + Vitamin B12 [inside] (rxn05187; conditional)
  requires: Vitamin B12 ABC transporter, ATPase component BtuD AND Vitamin B12 ABC transporter, permease component BtuC AND Vitamin B12 ABC transporter, B12-binding component BtuF
H2O [inside] + ATP [inside] + Vitamin B12r [outside] => ADP [inside] + Phosphate [inside] + H+ [inside] + Vitamin B12r [inside] (rxn05515; conditional)
  requires: Vitamin B12 ABC transporter, ATPase component BtuD AND Vitamin B12 ABC transporter, permease component BtuC AND Vitamin B12 ABC transporter, B12-binding component BtuF